L-valine biosynthesis in Corynebacterium aurimucosum (strain ATCC 700975 / DSM 44827 / CIP 107346 / CN-1) (Corynebacterium nigricans)

Class: Amino-acid biosynthesis

Sub-pathway: L-valine from pyruvate
Step 2 of 4: Ketol-acid reductoisomerase (NADP(+)), gene ilvC (cauri_1132), UniProt C3PFX1, EC 1.1.1.86
  (2R)-2,3-dihydroxy-3-methylbutanoate + NADP(+) = (2S)-2-acetolactate + NADPH + H(+) [RHEA:22068]
  (2R,3R)-2,3-dihydroxy-3-methylpentanoate + NADP(+) = (S)-2-ethyl-2-hydroxy-3-oxobutanoate + NADPH + H(+) [RHEA:13493]
  Cofactors: Mg(2+)
  Evidence for the pathway: by sequence model
Step 3 of 4: Dihydroxy-acid dehydratase, gene ilvD (cauri_1128), UniProt C3PFW7, EC 4.2.1.9
  (2R)-2,3-dihydroxy-3-methylbutanoate => 3-methyl-2-oxobutanoate + H2O [RHEA:24809]
  (2R,3R)-2,3-dihydroxy-3-methylpentanoate => (S)-3-methyl-2-oxopentanoate + H2O [RHEA:27694]
  Cofactors: [2Fe-2S] cluster, Mg(2+)
  Evidence for the pathway: by sequence model
